Candidate Homo sapiens genes, from OCR of the figure and alias matching: CTNNB1, LRP6, LRP5

Caption: Binding of Wnt ligands to frizzled and low-density lipoprotein receptor-related protein 5/6 (LRP5/6) complex leads to attenuation of phosphorylation and stabilization of cytoplasmic β-catenin. β-catenin is then translocated into the nucleus, where it associates with and activates T cell factor (TCF). TCF activation leads to transcription of Wnt target genes including VEGF (left). Nanoparticle delivery of VLN inhibits LRP6 leading to destabilization of β-catenin, inactivation of TCF, and inhibition of transcription of Wnt target genes including VEGF (right).
Paper: Wnting out ocular neovascularization: using nanoparticle delivery of VLDL receptor extracellular domain as Wnt pathway inhibitor in the retina. Julia V. Busik, et al. Arterioscler Thromb Vasc Biol. ;35(5):1046-1047. PMC4428600, Figure 1
Pathway figure: Wnting out ocular neovascularization: using nanoparticle delivery of VLDL receptor extracellular domain as Wnt pathway inhibitor in the retina
